microRNA: hsa-miR-6805-5p
Species: Homo sapiens
Database: miRTarBase
Content: experimentally tested microRNA to target interactions; genes are those of the organism named

Weak evidence from HITS-CLIP, PMID 19536157 (2):
ELOF1 NPBWR1

Weak evidence from HITS-CLIP, PMID 23313552 (2):
- WARS1 (tryptophanyl-tRNA synthetase 1)
- MICB (MHC class I polypeptide-related sequence B)

Weak evidence from HITS-CLIP, PMID 23824327 (1):
OLFML2A

Weak evidence from HITS-CLIP, PMID 24906430 (3):
DNAJC15, SON, THRA

Weak evidence from HITS-CLIP, PMID 27418678 (1):
- NMNAT2 (nicotinamide nucleotide adenylyltransferase 2)

Weak evidence from HITS-CLIP, PMID 28735896 (2):
FURIN, TRAF3

Weak evidence from PAR-CLIP, PMID 20371350 (4):
- MMP17 (matrix metallopeptidase 17)
- PDE4A (phosphodiesterase 4A)
- ROBO4 (roundabout guidance receptor 4)
- RUNX3 (RUNX family transcription factor 3)

Weak evidence from PAR-CLIP, PMID 21572407 (1):
EVI5L

Weak evidence from PAR-CLIP, PMID 22012620 (2):
IKZF2, TPD52L3

Weak evidence from PAR-CLIP, PMID 22100165 (3):
HMCN1, PCP4L1, PRELP

Weak evidence from PAR-CLIP, PMID 23446348 (2):
- E2F1 (E2F transcription factor 1)
- PARVG (parvin gamma)

Weak evidence from PAR-CLIP, PMID 23592263 (43):
BAZ2A, KHSRP, UBA1, NTN1, CASKIN1, PPP1R11, SHMT1, RXRB, CST9, ARL5C, OTUB1, GPATCH3, CES2, MSI1, VPS37C, TARDBP, EIF1, CIAPIN1, QSOX2, TMEM109, SPRED1, NEUROD2, PAX2, APEX1, LYN,
PRR12, IGF2BP3, DNLZ, CD55, MIB2, ATG2A, HMGA1, ZFHX3, ABCC5, NDRG3, MGAT5B, REPIN1, C19orf53, ERC1, MARK2, FXYD1, LGSN, SHMT2

Weak evidence from PAR-CLIP, PMID 24398324 (1):
- ZNF385A (zinc finger protein 385A)

Weak evidence from PAR-CLIP, PMID 26701625 (30):
- ADIRF (adipogenesis regulatory factor)
- AHDC1 (AT-hook DNA binding motif containing 1)
- ALDOA (aldolase, fructose-bisphosphate A)
- AP1S1 (adaptor related protein complex 1 subunit sigma 1)
- CDK16 (cyclin dependent kinase 16)
- CDKN1A (cyclin dependent kinase inhibitor 1A)
- CFL1 (cofilin 1)
- CRABP2 (cellular retinoic acid binding protein 2)
- CTSA (cathepsin A)
- DCAKD (dephospho-CoA kinase domain containing)
- DDA1 (DET1 and DDB1 associated 1)
- DPM2 (dolichyl-phosphate mannosyltransferase subunit 2, regulatory)
- DUS2 (dihydrouridine synthase 2)
- FSCN1 (fascin actin-bundling protein 1)
- FZD7 (frizzled class receptor 7)
- G6PD (glucose-6-phosphate dehydrogenase)
- HSP90B1 (heat shock protein 90 beta family member 1)
- NCS1 (neuronal calcium sensor 1)
- NDRG1 (N-myc downstream regulated 1)
- NFIC (nuclear factor I C)
- PPP2R2A (protein phosphatase 2 regulatory subunit Balpha)
- PTPA (protein phosphatase 2 phosphatase activator)
- RNF185 (ring finger protein 185)
- RNF187 (ring finger protein 187)
- RNF40 (ring finger protein 40)
- SFN (stratifin)
- SMC1A (structural maintenance of chromosomes 1A)
- SPATA2 (spermatogenesis associated 2)
- TRAPPC10 (trafficking protein particle complex subunit 10)
- ZNF787 (zinc finger protein 787)

Weak evidence from PAR-CLIP, PMID 27292025 (5):
- FOXA1 (forkhead box A1)
- NAA30 (N-alpha-acetyltransferase 30, NatC catalytic subunit)
- RAPGEF1 (Rap guanine nucleotide exchange factor 1)
- SOX12 (SRY-box transcription factor 12)
- TOLLIP (toll interacting protein)
